Pathway figure: NOTCH, a new signaling pathway implicated in holoprosencephaly
Paper: NOTCH, a new signaling pathway implicated in holoprosencephaly. Valérie Dupé, et al. Hum Mol Genet. ;20(6):1122-1131. PMC3390777, F4

Caption: Whole-mount in situ hybridization of HH12 cultured embryos. Embryos are viewed laterally. (a) Dll1 expression in control embryos, DMSO (control) treatment has no detectable effect on the embryo. The Dll1 signal is detected in ventral telencephalon (T) and presomitic mesoderm (PM). (b) High concentration of SU5402 (10 M) caused severe telencephalic abnormality and downregulation of Dll1. (c) A lower concentration of SU5402 affected telencephalon morphogenesis less severely, but Dll1 is still abolished or significantly reduced in the telencephalon. (d) Treatment of embryos with cyclopamine did not inhibited Dll1 expression.
